A KEGG ortholog group

Pathways:
- Quorum sensing (map02024)
- Biofilm formation - Escherichia coli (map02026)

Functional classification:
- Enzymes > 3. Hydrolases > 3.1  Acting on ester bonds > 3.1.4  Phosphoric-diester hydrolases > 3.1.4.52  cyclic-guanylate-specific phosphodiesterase

Name of this ortholog: c-di-GMP phosphodiesterase Gmr
KEGG ortholog K14051
Symbol: gmr, pdeR
EC: 3.1.4.52

Genes in model organisms:
- Escherichia coli K-12 MG1655: pdeR

Cross-references:
- COG: COG2199 COG2200 COG2202
- GO: 0071111

References:
- Weber H et al. Cyclic-di-GMP-mediated signalling within the sigma network of Escherichia coli. Mol Microbiol 62:1014-34 (2006) doi:10.1111/j.1365-2958.2006.05440.x
- Hengge R et al. Systematic Nomenclature for GGDEF and EAL Domain-Containing Cyclic Di-GMP Turnover Proteins of Escherichia coli. J Bacteriol 198:7-11 (2016) doi:10.1128/JB.00424-15
